tert-butylphenyl diphenyl phosphate
Homo sapiens, Comparative Toxicogenomics Database, MeSH C046393

Tert-butylphenyl diphenyl phosphate results in decreased activity of protein:
- CES1 (PMID 31268531)

Tert-butylphenyl diphenyl phosphate results in increased expression of mRNA:
- PDGFRA (PMID 33969458)

Tert-butylphenyl diphenyl phosphate results in increased activity of protein:
- PPARG (PMID 26172262)

Interactions in context:
- [tert-butylphenyl diphenyl phosphate co-treated with NADP] results in decreased activity of BCHE protein (PMID 23085349)
- tert-butylphenyl diphenyl phosphate inhibits the reaction [[ETV2 protein co-treated with GATA2 protein] results in decreased expression of CDH5 protein] (PMID 31404653)
- tert-butylphenyl diphenyl phosphate inhibits the reaction [CES1 protein results in increased metabolism of and results in increased activity of imidapril] (PMID 31268531)
- [IMOL S-140 co-treated with triphenyl phosphate co-treated with tris(chloroethyl)phosphate co-treated with diphenylcresyl phosphate co-treated with tert-butylphenyl diphenyl phosphate co-treated with tri-xylenyl phosphate] results in increased expression of CYP11A1 mRNA (PMID 38603619)
- [IMOL S-140 co-treated with triphenyl phosphate co-treated with tris(chloroethyl)phosphate co-treated with diphenylcresyl phosphate co-treated with tert-butylphenyl diphenyl phosphate co-treated with tri-xylenyl phosphate] results in increased expression of CYP19A1 mRNA (PMID 38603619)
- tert-butylphenyl diphenyl phosphate inhibits the reaction [[ETV2 protein co-treated with GATA2 protein] results in increased expression of SPN protein] (PMID 31404653)
- [IMOL S-140 co-treated with triphenyl phosphate co-treated with tris(chloroethyl)phosphate co-treated with diphenylcresyl phosphate co-treated with tert-butylphenyl diphenyl phosphate co-treated with tri-xylenyl phosphate] inhibits the reaction [Bucladesine results in increased expression of STAR mRNA] (PMID 38603619)
- [IMOL S-140 co-treated with triphenyl phosphate co-treated with tris(chloroethyl)phosphate co-treated with diphenylcresyl phosphate co-treated with tert-butylphenyl diphenyl phosphate co-treated with tri-xylenyl phosphate] results in increased expression of STAR mRNA (PMID 38603619)

Effects on cell and tissue processes:
- tert-butylphenyl diphenyl phosphate results in increased cell death, in Myeloid Progenitor Cells (PMID 31404653)
- tert-butylphenyl diphenyl phosphate results in decreased cell migration, in Neural Crest, Cells, Cultured (PMID 33969458)
- tert-butylphenyl diphenyl phosphate results in decreased cell migration, in Ependymoglial Cells, Cells, Cultured (PMID 33969458)
- tert-butylphenyl diphenyl phosphate results in decreased cell migration, in Oligodendroglia, Cells, Cultured (PMID 33969458)
- tert-butylphenyl diphenyl phosphate inhibits the reaction [[ETV2 protein co-treated with GATA2 protein] results in increased endothelial to hematopoietic transition], in Pluripotent Stem Cells (PMID 31404653)
- [IMOL S-140 co-treated with triphenyl phosphate co-treated with tris(chloroethyl)phosphate co-treated with diphenylcresyl phosphate co-treated with tert-butylphenyl diphenyl phosphate co-treated with tri-xylenyl phosphate] results in increased lipid droplet formation, in Granulosa Cells, Cell Line, Tumor, Lipid Droplets (PMID 38603619)
- tert-butylphenyl diphenyl phosphate results in increased lipid droplet formation, in Granulosa Cells, Cell Line, Tumor, Lipid Droplets (PMID 35135005)
- [IMOL S-140 co-treated with triphenyl phosphate co-treated with tris(chloroethyl)phosphate co-treated with diphenylcresyl phosphate co-treated with tert-butylphenyl diphenyl phosphate co-treated with tri-xylenyl phosphate] results in decreased lysosome, in Granulosa Cells, Cell Line, Tumor, Lysosomes (PMID 38603619)
- tert-butylphenyl diphenyl phosphate results in decreased lysosome organization, in Granulosa Cells, Cell Line, Tumor, Lysosomes (PMID 35135005)
- tert-butylphenyl diphenyl phosphate results in increased mitochondrial depolarization, in Myeloid Progenitor Cells (PMID 31404653)
- tert-butylphenyl diphenyl phosphate results in decreased oligodendrocyte differentiation, in Fetus, Neural Stem Cells, Cells, Cultured (PMID 33969458)
- [[IMOL S-140 co-treated with triphenyl phosphate co-treated with tris(chloroethyl)phosphate co-treated with diphenylcresyl phosphate co-treated with tert-butylphenyl diphenyl phosphate co-treated with tri-xylenyl phosphate] results in increased positive regulation of estradiol secretion] which results in increased secretion of Estradiol, in Granulosa Cells, Cell Line, Tumor, Lipid Droplets (PMID 38603619)
- [[IMOL S-140 co-treated with triphenyl phosphate co-treated with tris(chloroethyl)phosphate co-treated with diphenylcresyl phosphate co-treated with tert-butylphenyl diphenyl phosphate co-treated with tri-xylenyl phosphate] results in increased positive regulation of progesterone secretion] which results in increased secretion of Progesterone, in Granulosa Cells, Cell Line, Tumor, Lipid Droplets (PMID 38603619)
- [tert-butylphenyl diphenyl phosphate results in increased positive regulation of reactive oxygen species biosynthetic process] which results in increased abundance of Reactive Oxygen Species, in Granulosa Cells, Cell Line, Tumor (PMID 35135005)
